EC 7.6.2.8: ABC-type vitamin B12 transporter (BRENDA) (part 1 of 2)
Reaction: ATP + H2O + vitamin B12-[cobalamin-binding protein][side 1] = ADP + phosphate + vitamin B12[side 2] + [cobalamin-binding protein][side 1]
Class: Translocases > Catalysing the translocation of other compounds > Linked to the hydrolysis of a nucleoside triphosphate
Synonyms: vitamin B12-transporting ATPase, BtuCD, BtuCD-F, BtuF, ABC transporter, vitamin B12 importer, BtuCD vitamin B12 importer, BtuCD-BtuF, vitamin B12 transporter, Rv1819c, BtuM, Tbd_2719, BtuMTd, ABCD4, vitamin B12 ABC importer, vitamin B12 import system permease protein, BtuC, vitamin B12 import ATP-binding protein, BtuD, vitamin B12-binding protein, BtuCD-F complex, ECF-type ABC transporter for vitamin B12, cobalamin-specific ECF-type ABC transporter, ECF-CbrT, Cbl transporter, energy coupling factor (ECF-) type ABC transporter, BtuF-CD, vitamin B12 import system

Protein:
- Escherichia coli, Salmonella enterica subsp. enterica serovar Typhimurium, Haemophilus influenzae, Mycobacterium tuberculosis [Friedrich 1986, Kadner 1990, Rioux 1989a, De Vaux 1986, De Vaux 1985, Rioux 1989b, Borths 2005, Weng 2009, Lewinson 2010, Kandt 2010, Sun 2010, Korkhov 2012a, Joseph 2014, Gopinath 2013]
- A0A0H3AMA6, btuD (A5F1V0), btuF (A5F5P5) (genes btuC, btuD, and btuF encoding for vitamin B12 import system permease protein BtuC, vitamin B12 import ATP-binding protein BtuD, and vitamin B12-binding protein BtuF); Vibrio cholerae serotype O1, Vibrio cholerae serotype O1 ATCC 39541, Vibrio cholerae serotype O1 Classical Ogawa 395, Vibrio cholerae serotype O1 O395 [Agarwal 2019]
- ABCD4 (O14678); Homo sapiens [Okamoto 2018, Kawaguchi 2016]
- btuC (P06609); Escherichia coli [Korkhov 2014, Korkhov 2012b]
- btuC (P06609) (permease protein BtuC); Escherichia coli [Joseph 2011]
- btuC (P06609), btuD (P06611), btuF (P37028) (genes btuC, btuD, and btuF encoding for vitamin B12 import system permease protein BtuC, vitamin B12 import ATP-binding protein BtuD, and vitamin B12-binding protein BtuF); Escherichia coli [Priess 2016, Schmitt 2018, Pan 2016, Mireku 2017a, Mireku 2017b]
- btuC (P06609), btuD (P06611), btuF (P37028) (subunits BtuC, BtuD and BtuF); Escherichia coli [Zhou 2021]
- btuD (P06611) (BtuD; gene btuD); Escherichia coli [Goetz 2009]
- btuD (P06611) (encoded by btuD gene); Escherichia coli [Hvorup 2007]
- btuD (P06611) (encoded by btuD gene; K12); Escherichia coli [Weng 2008]
- btuD (P06611) (strain K12); Escherichia coli [Kandt 2006, Ivetac 2007]
- btuD (P06611) (subunit BtuD); Escherichia coli [Weng 2012]
- btuF (P37028); Escherichia coli [Liu 2008, Sonne 2007, Su 2015]
- cbiQ (Q1GBI8); Lactobacillus delbrueckii subsp. bulgaricus, Lactobacillus delbrueckii subsp. bulgaricus ATCC 11842, Lactobacillus delbrueckii subsp. bulgaricus DSM 20081, Lactobacillus delbrueckii subsp. bulgaricus JCM 1002, Lactobacillus delbrueckii subsp. bulgaricus NBRC 13953, Lactobacillus delbrueckii subsp. bulgaricus NCIMB 11778 [Santos 2018]
- Tbd_2719 (Q3SFD8); Thiobacillus denitrificans [Rempel 2018]

Reaction and mechanism:
- ATP + H2O + vitamin B12-[cobalamin-binding protein][side 1] = ADP + phosphate + vitamin B12[side 2] + [cobalamin-binding protein][side 1] (the translocation gates of the BtuCDF complex undergo conformational changes in line with a two-state alternating access model. Binding of ATP drives the gates to an inward-facing conformation. Following ATP hydrolysis, the translocation gates restore to an apo-like conformation. In the presence of ATP, an excess of vitamin B12 promotes the reopening of the gates toward the periplasm and the dislodgement of BtuF from the transporter); Escherichia coli [Joseph 2011]
- ATP + H2O + vitamin B12-[cobalamin-binding protein][side 1] = ADP + phosphate + vitamin B12[side 2] + [cobalamin-binding protein][side 1] (transport mechanism, model building showing the substantial conformational changes to catalyze the translocation of their substrates across biological membranes, overview. The transport cycle of BtuCD-F can be divided into a futile cycle in the absence of the substrate-binding protein and a productive cycle in the presence of vitamin B12-loaded substrate-binding protein); Escherichia coli [Schmitt 2018]

Natural substrates and products:
- BtuCD alone or the BtuCD-F complex do not bind vitamin B12. Only free, uncomplexed BtuF binds vitamin B12 with high affinity. Upon binding of BtuF to BtuCD, vitamin B12 is released from BtuF and is only transiently associated with the complex; Escherichia coli [Lewinson 2010]
- BtuCD forms a stable complex with the vitamin B12 binding protein BtuF. Using protein docking and MD simulation studies it is shown that holo-BtuF stabilizes the open conformation of BtuCD, whereas the transporter begins to close again when BtuF or vitamin B12 is removed suggesting BtuCD-F is capable of substrate sensitivity. BtuC transmembrane helices 3 and 5, the L-loops and the adjacent helices comprised of BtuC residues 170-180 are identified as hotspots of conformational change; Escherichia coli [Kandt 2010]
- BtuCD forms an extremely stable complex with the vitamin B12 binding protein BtuF. Vitamin B12 accelerates complex dissociation rate, with ATP having an additional destabilizing effecf; Escherichia coli [Lewinson 2010]
- BtuM binds vitamin B12 in its base-off conformation, in which the 5,6-dimethylbenzimidazole moiety does not bind to the cobalt ion, but with a cysteine residue as axial ligand of the corrin cobalt ion, BtuMTd binds cobalamin (Cbl) using cysteine ligation. In contrast, at physiological pH the conformation of free Cbl in aqueous solution is base-on with the 5,6-dimethylbenzimidazole moiety coordinated to the cobalt ion in the alpha-axial position; Thiobacillus denitrificans [Rempel 2018]
- VcBtuF, the periplasmic substrate binding protein (PBP) of putative ABC transporter BtuF-CD of Vibrio cholerae O395, binds cyanocobalamin and dicyanocobinamide with micromolar dissociation constants (Kd). Productive internalization of these nutrients; Vibrio cholerae serotype O1, Vibrio cholerae serotype O1 Classical Ogawa 395, Vibrio cholerae serotype O1 ATCC 39541, Vibrio cholerae serotype O1 O395 [Agarwal 2019]
- in the presence of vitamin B12, upon binding of ATP (or ATP analogues), no association between BtuF and BtuCD can be detected; Escherichia coli [Lewinson 2010]
- metal-chelate-type ABC transporter HI1470/1 is homologous with vitamin B12 importer BtuCD but exhibits a distinct inward-facing conformation in contrast to the outward-facing conformation of BtuCD. The outward-facing conformation of HI1470/1 is considered to be one of the intermediate states in the translocation cycle of BtuCD; Haemophilus influenzae [Weng 2009]
- ATP + H2O + cobinamide-[cobalamin-binding protein][side 1] -> ADP + phosphate + cobinamide[side 2] + [cobalamin-binding protein][side 1]; Lactobacillus delbrueckii subsp. bulgaricus, Lactobacillus delbrueckii subsp. bulgaricus DSM 20081, Lactobacillus delbrueckii subsp. bulgaricus NBRC 13953, Lactobacillus delbrueckii subsp. bulgaricus JCM 1002, Lactobacillus delbrueckii subsp. bulgaricus NCIMB 11778, Lactobacillus delbrueckii subsp. bulgaricus ATCC 11842, Escherichia coli [Santos 2018, Mireku 2017b]
- ATP + H2O + cyanocobalamin-[cobalamin-binding protein][side 1] -> ADP + phosphate + cyanocobalamin[side 2] + [cobalamin-binding protein][side 1]; Vibrio cholerae serotype O1, Vibrio cholerae serotype O1 Classical Ogawa 395, Vibrio cholerae serotype O1 ATCC 39541, Vibrio cholerae serotype O1 O395 [Agarwal 2019]
- ATP + H2O + dicyanocobinamide-[cobalamin-binding protein][side 1] -> ADP + phosphate + dicyanocobinamide[side 2] + [cobalamin-binding protein][side 1]; Vibrio cholerae serotype O1, Vibrio cholerae serotype O1 Classical Ogawa 395, Vibrio cholerae serotype O1 ATCC 39541, Vibrio cholerae serotype O1 O395 [Agarwal 2019]
- ATP + H2O + vitamin B12-[cobalamin-binding protein][side 1] -> ADP + phosphate + vitamin B12[side 2] + [cobalamin-binding protein][side 1]; Homo sapiens, Vibrio cholerae serotype O1, Vibrio cholerae serotype O1 Classical Ogawa 395, Vibrio cholerae serotype O1 ATCC 39541, Vibrio cholerae serotype O1 O395, Escherichia coli, Lactobacillus delbrueckii subsp. bulgaricus, Lactobacillus delbrueckii subsp. bulgaricus DSM 20081, Lactobacillus delbrueckii subsp. bulgaricus NBRC 13953, Lactobacillus delbrueckii subsp. bulgaricus JCM 1002, Lactobacillus delbrueckii subsp. bulgaricus NCIMB 11778, Lactobacillus delbrueckii subsp. bulgaricus ATCC 11842, Thiobacillus denitrificans [Okamoto 2018, Agarwal 2019, Priess 2016, Santos 2018, Schmitt 2018, Rempel 2018, Pan 2016, Kawaguchi 2016, Mireku 2017a, Mireku 2017b, Zhou 2021]
- ATP + H2O + vitamin B12/out -> ADP + phosphate + vitamin B12/in; Escherichia coli, Salmonella enterica subsp. enterica serovar Typhimurium, Haemophilus influenzae, Mycobacterium tuberculosis [Friedrich 1986, Kadner 1990, Rioux 1989a, De Vaux 1986, De Vaux 1985, Rioux 1989b, Kandt 2006, Ivetac 2007, Liu 2008, Sonne 2007, Weng 2008, Hvorup 2007, Weng 2009, Su 2015, Joseph 2014, Korkhov 2014, Korkhov 2012b, Gopinath 2013]
- ATP + H2O + vitamin B12/out -> ADP + phosphate + vitamin B12/in (BtuCD is a type II ABC importer that catalyzes the translocation of vitamin B12 from the periplasm into the cytoplasm of Escherichia coli. BtuD is complexed with BtuC, a permease protein, and BtuF, a periplasmic binding protein, structure, overview); Escherichia coli [Goetz 2009]

Substrates and products:
- BtuCD-F catalyzes the uptake of cobinamide, a cobalamin precursor, and cobalamin. BtuCD-catalyzed in vitro transport of cyano-cobinamide and of cobalamin is ATP- and BtuF-dependent. Tryptophan residue W66 of BtuF is involved in the substrate binding of cobalamin; Escherichia coli [Mireku 2017b]
- BtuM binds vitamin B12 in its base-off conformation, in which the 5,6-dimethylbenzimidazole moiety does not bind to the cobalt ion, but with a cysteine residue as axial ligand of the corrin cobalt ion, BtuMTd binds cobalamin (Cbl) using cysteine ligation. In contrast, at physiological pH the conformation of free Cbl in aqueous solution is base-on with the 5,6-dimethylbenzimidazole moiety coordinated to the cobalt ion in the alpha-axial position. The membrane environment also appears to preclude Cbl binding to purified BtuMTd, as binding is observed only when the substrate is added before solubilisation. BtuMTd also catalyses cysteine-mediated decyanation of vitamin B12; Thiobacillus denitrificans [Rempel 2018]
- VcBtuF shows a distinctive phenomenon of heme binding with comparable affinity to vitamin B12; Vibrio cholerae serotype O1, Vibrio cholerae serotype O1 Classical Ogawa 395, Vibrio cholerae serotype O1 ATCC 39541, Vibrio cholerae serotype O1 O395 [Agarwal 2019]
- hemin does not compete with cobalamin-uptake. Although promiscuous among cobalamin variants and cobalamin precursors, ECF-CbrT is a dedicated vitamin B12 transporter; Lactobacillus delbrueckii subsp. bulgaricus, Lactobacillus delbrueckii subsp. bulgaricus DSM 20081, Lactobacillus delbrueckii subsp. bulgaricus NBRC 13953, Lactobacillus delbrueckii subsp. bulgaricus JCM 1002, Lactobacillus delbrueckii subsp. bulgaricus NCIMB 11778, Lactobacillus delbrueckii subsp. bulgaricus ATCC 11842 [Santos 2018]
- the enzyme possesses equal levels of acyl-CoA thioesterase activity, ATPase and thioesterase activities of liposome-reconstituted human ABCD4, overview; Homo sapiens [Okamoto 2018]
- the periplasmic binding protein BtuF binds vitamin B12, while the inner membrane ABC transporter BtuCD mediates translocation; Escherichia coli [Zhou 2021]
- ATP + H2O + cobinamide-[cobalamin-binding protein][side 1] -> ADP + phosphate + cobinamide[side 2] + [cobalamin-binding protein][side 1]; Thiobacillus denitrificans [Rempel 2018]
- ATP + H2O + vitamin B12/out -> ADP + phosphate + vitamin B12/in; Escherichia coli [Borths 2005, Goetz 2009]
- ATP + H2O + vitamin B12/out -> ADP + phosphate + vitamin B12/in (480 ns multicopy molecular dynamics simulations performed, dynamics of apo and holo forms of the protein analyzed, opening and closing motions more pronounced in the apo form); Escherichia coli [Kandt 2006]
- ATP + H2O + vitamin B12/out -> ADP + phosphate + vitamin B12/in (crystal structure of BtuCD-F complex determined, BtuF protein shown to be bound to the periplasmic face of BtuCD); Escherichia coli [Hvorup 2007]
- ATP + H2O + vitamin B12/out -> ADP + phosphate + vitamin B12/in (elastic normal mode analysis of BtuCD performed, mechanism of vitamin B12 transport cycle proposed); Escherichia coli [Weng 2008]
- ATP + H2O + vitamin B12/out -> ADP + phosphate + vitamin B12/in (molecular dynamics on the vitamin B12-bound BtuF protein, energetics and mechanism of BtuF protein analyzed, opening and closing motions shown to be more pronounced in the apo form); Escherichia coli [Liu 2008]
- ATP + H2O + vitamin B12/out -> ADP + phosphate + vitamin B12/in (nucleotide binding and release in the vitamin B12 importer BtuCD analyzed, perturbed elastic network calculations and biased molecular dynamics simulations applied, peristaltic forces suggested to exclude vitamin B12 from the transporter pore); Escherichia coli [Sonne 2007]
- ATP + H2O + vitamin B12/out -> ADP + phosphate + vitamin B12/in (simulation studies performed, analysis of principal components shown, with and without bound ATP); Escherichia coli [Ivetac 2007]

Cofactors:
- ATP; Haemophilus influenzae, Escherichia coli, Homo sapiens, Vibrio cholerae serotype O1, Lactobacillus delbrueckii subsp. bulgaricus, Thiobacillus denitrificans [Weng 2009, Goetz 2009, Okamoto 2018, Agarwal 2019, Santos 2018, Schmitt 2018, Rempel 2018, Pan 2016, Mireku 2017a, Mireku 2017b]
- ATP (binding structure and conformational coupling, molecular dynamics simulations using BtuCD-F is embedded in a solvated phosphatidylcholine bilayer, configurational entropy, pairwise residue-residue forces in BtuCD-F are analyzed through force distribution analysis, overview); Escherichia coli [Priess 2016]

Metals and ions:
- Mg2+ (required); Escherichia coli, Homo sapiens, Vibrio cholerae serotype O1, Lactobacillus delbrueckii subsp. bulgaricus, Thiobacillus denitrificans [Goetz 2009, Okamoto 2018, Agarwal 2019, Priess 2016, Santos 2018, Schmitt 2018, Rempel 2018, Pan 2016, Mireku 2017a, Mireku 2017b]

Activators (+):
- periplasmic binding protein BtuF (0.02 mmol, 16% increase in basal activity in lauryl dimethylamine-N-oxide, 50% increase in activity in the presence of vitamin B12 in TX-100); Escherichia coli [Borths 2005]

Inhibitors (-):
- hemin does not compete with cobalamin-uptake; Lactobacillus delbrueckii subsp. bulgaricus [Santos 2018]
- the vitamin B12 transporter of Escherichia coli, BtuCD-F is used as a model system by generating nanobodies against the periplasmic binding protein BtuF for transporter inhibition. Six isolated nanobodies are expressed in Escherichia coli strain WK-6, they compete with B12 for binding to BtuF with inhibition constants between 0.001 and 0.000001 mM. Structure analysis of BtuF in complex with the most effective nanobody Nb9 revealing the molecular basis of its inhibitory function, the nanobody binds to the cobalamin-binding pocket of BtuF, where BtuC-binding would occur, overview. Enzyme binding to immobilized recombinant His-tagged nanobodies. Competitive inhibition of cobalamin (Cbl) binding to BtuF by the selected nanobodies. Comparison of the Nb9-BtuF complex to Cbl-bound BtuF structures; Escherichia coli [Mireku 2017a]
- adenosyl-cobalamin (is less effective causing about 25% inhibition of cobalmin uptake); Lactobacillus delbrueckii subsp. bulgaricus [Santos 2018]
- AlF3 (inhibition of the ATPase activity of liposome-reconstituted His-hABCD4); Homo sapiens [Okamoto 2018]
- cobinamide (addition of a 250fold excess of cobalamin decreases the uptake of radiolabeled cobalamin to about 25%); Lactobacillus delbrueckii subsp. bulgaricus [Santos 2018]
- cyano-cobalamin (a 250fold excess of unlabeled CN-Cbl inhibits the uptake of the radiolabeled substrate almost completely); Lactobacillus delbrueckii subsp. bulgaricus [Santos 2018]
- hydroxycobalamin (inhibits uptake to a similar extent as cyano-cobalamin); Lactobacillus delbrueckii subsp. bulgaricus [Santos 2018]
- methylcobalamin (inhibits uptake to a similar extent as cyano-cobalamin); Lactobacillus delbrueckii subsp. bulgaricus [Santos 2018]
- periplasmic binding protein BtuF (4fold decrease of activity in n-alkyl-phosphocholine); Escherichia coli [Borths 2005]
- sodium ortho-vanadate; Escherichia coli [Borths 2005]

Ki:
- kinetics of binding and dissociation of nanobody-BtuF complexes, stopped-flow fluorescence kinetics, overview; Escherichia coli [Mireku 2017a]

KM:
- binding kinetics of substrates and competing ligands; Lactobacillus delbrueckii subsp. bulgaricus [Santos 2018]

Specific activity:
- crystal structure of BtuCD-F complex presented, displacement of vitamin B12 from binding pocket shown, subunits of transmembrane BtuC protein shown to have two distinct conformations, translocation pathway shown to be closed to both sides of the membrane, electron paramagnetic resonance spectra of spin-labeled cysteine mutants shown to be consistent with the conformation of BtuCD-F observed in the crystal structure, structure of BtuCD-F discussed as a posttranslocation intermediate; Escherichia coli [Hvorup 2007]
- intrinsic flexibility of isolated BtuC and BtuD dimers evaluated, conformational movement of intact BtuCD transporter studied in the context of conformational coupling between BtuC and BtuD, effect of BtuF association on the transporter conformational movement discussed; Escherichia coli [Weng 2008]
- perturbed anisotropic network model and molecular dynamics simulations applied, essential dynamics sampling and cavity and pathway analysis, structural response of BtuC protein quantified in terms of X-shifts shown, transport model discussed; Escherichia coli [Sonne 2007]
- principal motions and conformational changes of apo and holo forms studied, closed conformation for the ligand-bound state identified, empty form shown to fluctuate between open and closed conformations, simulation system and force field parameters described, elastic network normal-mode analysis performed, conformational changes summarized, domain motions indicated, link to previous simulations and biological implications discussed; Escherichia coli [Kandt 2006]
- principal motions of BtuCD-F transporter system and conformation of ATP-binding sites analyzed, protein subunits representing simulation components indicated, design of simulation system described, conformational drift summarized, model of the BtuCD-F complex discussed; Escherichia coli [Ivetac 2007]
- steered molecular dynamics simulations performed, principal component analysis and energetics of vitamin B12 unbinding analyzed, potential of mean force along postulated vitamin B12 unbinding pathway constructed through Jarzynski's equality, motion modes and intrinsic flexibility of BtuF calculated, Trp44-Gln45 pair situated at binding pocket suggested to act as a gate in the vitamin B12 binding and unbinding process; Escherichia coli [Liu 2008]
- vitamin B12 has little effect on the activity in proteoliposomes, as well as in the presence of lauryl dimethylamine-N-oxide, dodecyl maltoside and Triton X-100; Escherichia coli [Borths 2005]
- 0.18 µmol/min/mg (in the absence of Btu-F and vitamin B12 in proteoliposomes); Escherichia coli [Borths 2005]
- 0.33 µmol/min/mg (in the presence of Fos-choline); Escherichia coli [Borths 2005]
- 0.44 µmol/min/mg (in the presence of 0.02 mmol BtuF in proteoliposomes); Escherichia coli [Borths 2005]
- 0.98 µmol/min/mg (in the presence of lauryl dimethylamine-N-oxide); Escherichia coli [Borths 2005]

Function:
- ABC importers follow the two-site access model3, in which ATP binding and hydrolysis switch the accessibility of the transmembrane domain for the substrate from an inward facing (accessible from the cytoplasm) to an outward-facing (accessible from the extracellular site) conformation, conformational changes by single-molecule FRET measurements combined with molecular dynamics simulations, two different transport cycles are analyzed; Escherichia coli [Schmitt 2018]
- conformational coupling, molecular dynamics simulations using BtuCD-F is embedded in a solvated phosphatidylcholine bilayer, configurational entropy, pairwise residue-residue forces in BtuCD-F are analyzed through force distribution analysis, overview; Escherichia coli [Priess 2016]
- function and structure of BtuMTd, cobalamin binding structure, overview; Thiobacillus denitrificans [Rempel 2018]
- molecular dynamics simulation of structure of the cobalamin-binding protein BtuF compared to Escherichia coli BtuF structure; Vibrio cholerae serotype O1 [Agarwal 2019]
- post-hydrolysis state of the vitamin B12 importer BtuCD by molecular dynamics (MD) simulations, overview. Predominantly asymmetric arrangement of the NBD dimer interface, with the ADP-bound site disrupted and the ATP-bound site preserved in most of the trajectories. TMDs response to ATP hydrolysis by separation of the L-loops and opening of the cytoplasmic gate II, indicating that hydrolysis of one ATP facilitates substrate translocation by opening the cytoplasmic end of translocation pathway. Motions of the L-loops and the cytoplasmic gate II are coupled with each other through a contiguous interaction network involving a conserved Asn83 on the extended stretch preceding transmembrane (TM)3 helix plus the cytoplasmic end of TM2/6/7 helix bundle. TMD-NBD communication mechanism for type II ABC importers. Besides the four basic domains of BtuCD, a cognate periplasmic binding protein, BtuF, is also required to maximize transport rate. Different conformational states of BtuCD, and mechanism of B12 transport cycle in BtuCD, overview. The occluded state of BtuCD, occ-BtuCD (PDB ID 4FI3), is regarded as a crucial step of the transport cycle, in which the transporter simultaneously loads the shipment B12 and the energy source ATPs. Transition from the occ-BtuCD state to the inward-facing state after ATP hydrolysis; Escherichia coli [Pan 2016]
- the crystal structure of cobinamide-bound BtuF reveals a conformational change of a tryptophan residue W66 in the substrate binding cleft compared to the structure of cobalamin-bound BtuF, molecular dynamics simulations. BtuF is a class III periplasmic substrate binding protein; Escherichia coli [Mireku 2017b]
- evolution (ECF-transporters are multi-subunit membrane complexes that consist of two ATPases, similar to the ATPases of ABC transporters, and two membrane embedded proteins, not related to any other protein family); Lactobacillus delbrueckii subsp. bulgaricus [Santos 2018]
- evolution (the enzyme is a ABC transporter, all ABC-type ATPases encoded by the organism are predicted to be part of classical ABC transporters, and not ECF transporters. The organism does not encode an ECF-module. BtuM homologues (apart from one exception) are found exclusively in organisms lacking an ECF-module. But BtuMTd structurally resembles the S-components of ECF transporters); Thiobacillus denitrificans [Rempel 2018]
- malfunction (ABCD4 dysfunction results in a failure of lysosomal vitamin B12 release); Homo sapiens [Okamoto 2018]
- malfunction (gene disruption eliminates the ability of Mycobacterium tuberculosis to use exogenous vitamin B12 in vitro); Mycobacterium tuberculosis [Gopinath 2013]
- malfunction (mutations in ABCD4 result in a failure to release vitamin B12 from lysosomes. A similar phenotype is caused by mutations in gene LMBRD1, which encodes the lysosomal membrane protein LMBD1. ABCD4 lysosomal localization is disturbed by knockout of LMBRD. Mutation of ABCD4, which is known as the cblJ complementation group, results in the failure of the release of cobalamin from lysosomes. A similar phenotype in patients within the cblF group is caused by mutations of LMBD1, a lysosomal membrane protein. Mistargeting of mutant LMBD1 affects the distribution of ABCD4. Thus, mutations of ABCD4 and LMBD1 result in a quite similar phenotype. A putative region of ABCD4 that interacts with LMBD1 might be masked by the exchange of the regions around transmembrane domains (TMs) 2 and 5); Homo sapiens [Kawaguchi 2016]
- malfunction (substitution of W66 in BtuF with tyrosine or leucine reduced the affinity 3fold compared to wild-type, and a change to histidine or arginine reduces it more than 10fold); Escherichia coli [Mireku 2017b]
- physiological function (ABCD4 is a transporter of cobalamin and forms a complex with LMBD1 for the proper targeting or functioning, or both. The two proteins function as a complex); Homo sapiens [Kawaguchi 2016]
- physiological function (ABCD4 is located on lysosomal membrane and is involved in the transport of vitamin B12 from lysosomes to the cytosol); Homo sapiens [Okamoto 2018]
- physiological function (ATP-binding cassette (ABC) transporters are a large family of integral membrane proteins and involved in nutrient uptake, drug extrusion, and lipid homeostasis. They use the energy of ATP binding and hydrolysis to power substrate transport across the lipid bilayer. BtuCD-F is an ABC transporter that mediates cobalamin (Cbl) uptake into Escherichia coli, Escherichia coli is unable to synthesize Cbl de novo. BtuCD-F might also be involved in the uptake of cobinamide, a cobalamin precursor. Precursor cobinamide (Cbi) lacks the 5,6-dimethylbenzimidazole (DMB) moiety and sugar-phosphate linker and is therefore smaller than Cbl. BtuCD-catalyzed in vitro transport of cyano-cobinamide is ATP- and BtuF-dependent. BtuF residue W66 is important for high affinity Cbi binding, but not for substrate delivery or transport); Escherichia coli [Mireku 2017b]
- physiological function (bacterial ABC importers catalyze the uptake of essential nutrients including transition metals and metal-containing cofactors); Escherichia coli [Mireku 2017a]
- physiological function (cobalamin-specific ECF-type ABC transporter from Lactobacillus delbrueckii, ECF-CbrT, mediates the specific, ATP-dependent uptake of cobalamin. Cobalamin (vitamin B12) is the most complex B-type vitamin and is synthetized exclusively in a limited number of prokaryotes. Its biologically active variants contain rare organometallic bonds, which are used by enzymes in a variety of central metabolic pathways such as L-methionine synthesis and ribonucleotide reduction. Enzyme ECF-CbrT catalyzes ATP-dependent transport of cobalamin and cobinamide); Lactobacillus delbrueckii subsp. bulgaricus [Santos 2018]
- physiological function (the ABC transporter BtuCD-F imports vitamin B12 across the inner membrane of Escherichia coli. Substrate translocation by ATP-binding cassette (ABC) transporters involves coupling of ATP binding and hydrolysis in the nucleotide-binding domains (NBDs) to conformational changes in the transmembrane domains); Escherichia coli [Priess 2016]
- physiological function (the ATP-binding cassette (ABC) importer family catalyzse the uptake of nutrients, vitamins and trace elements. Membrane transport proteins generally are inherently flexible and undergo substantial conformational changes to catalyze the translocation of their substrates across biological membranes. The vitamin B12 import system BtuCD-F from Escherichia coli shows the conformational dynamics during the transport cycle); Escherichia coli [Schmitt 2018]
- physiological function (the enzyme is required for the assimilation of exogenous vitamin B12 to enable methylmalonyl-CoA pathway function and is essential for corrinoid transport); Mycobacterium tuberculosis [Gopinath 2013]
- physiological function (the membrane protein BtuM acts as transporter for uptake of essential vitamin B12, i.e. cobalamin, one of the most complex cofactors known, and used by enzymes catalyzing for instance methyl-group transfer and ribonucleotide reduction reactions. BtuMTd likely combines two functions: transport of the substrate into the bacterial cell, and chemical modification of the substrate. A cobalt-cysteine interaction allows for chemical modification of the substrate prior to translocation, which is a rare feature among uptake systems. BtuM homologues are small membrane proteins of about 22 kDa, and found predominantly in Gram-negative species, distributed mostly over alpha-, beta-, and gamma-proteobacteria); Thiobacillus denitrificans [Rempel 2018]
- physiological function (vitamin B12 importer BtuCD is a type II ATP binding cassette (ABC) importer mediating the uptake of vitamin B12 across the inner membrane. ABC transporters utilize the energy of ATP hydrolysis to unidirectionally transport substrates across cell membrane. ATP hydrolysis occurs at the nucleotide-binding domain (NBD) dimer interface of ABC transporters, whereas substrate translocation takes place at the translocation pathway between the transmembrane domains (TMDs), which is more than 30 A away from the NBD dimer interface); Escherichia coli [Pan 2016]

References:
[Friedrich 1986] Friedrich, M.J.; DeVaux, L.C.; Kadner,R. Nucleotide sequence of the btuCED genes involved in vitamin B12 transport in Escherichia coli and homology with components of periplasmic-binding-protein-dependent transport systems (1986), J. Bacteriol., 167, 928-934.
[Kadner 1990] Kadner, R.J. Vitamin B12 transport in Escherichia coli: energy coupling between membranes (1990), Mol. Microbiol., 12, 2027-2033.
[Rioux 1989a] Rioux, C.R.; Kadner, R.J.; Mol. Gen. Genet. 217, 301-308 (1989) Vitamin B12 transport in Escherichia coli K12 does not require the btuE gene of the Btu CED operon
[De Vaux 1986] De Vaux, L.C.; Clevenson, D.S.; Bradbeer, C.; Kadner, R.J. Identification of the btuCED polypeptides and evidence for their role in vitamin B12 transport in Escherichia coli (1986), J. Bacteriol., 167, 920-927.
[De Vaux 1985] De Vaux, L.C.; Kadner, R. Transport of vitamin B12 in Escherichia coli: Cloning of the btuCD region (1985), J. Bacteriol., 162, 888-896.
[Rioux 1989b] Rioux, C.R.; Kadner, R.J. Two outer membrane transport systems for vitamin B12 in Salmonella typhimurium (1989), J. Bacteriol., 171, 2986-2993.
[Borths 2005] Borths, E.L.; Poolman, B.; Hvorup, R.N.; Locher, K.P.; Rees, D.C. In vitro functional characterization of BtuCD-F, the Escherichia coli ABC transporter for vitamin B12 uptake (2005), Biochemistry, 44, 16301-16309.
[Kandt 2006] Kandt, C.; Xu, Z.; Tieleman, D.P. Opening and closing motions in the periplasmic vitamin B12 binding protein BtuF (2006), Biochemistry, 45, 13284-13292.
[Ivetac 2007] Ivetac, A.; Campbell, J.D.; Sansom, M.S. Dynamics and function in a bacterial ABC transporter: simulation studies of the BtuCDF system and its components (2007), Biochemistry, 46, 2767-2778.
[Liu 2008] Liu, M.; Sun, T.; Hu, J.; Chen, W.; Wang, C. Study on the mechanism of the BtuF periplasmic-binding protein for vitamin B(12) (2008), Biophys. Chem., 135, 19-24.
[Sonne 2007] Sonne, J.; Kandt, C.; Peters, G.H.; Hansen, F.Y.; Jensen, M.?.; Tieleman, D.P. Simulation of the coupling between nucleotide binding and transmembrane domains in the ATP binding cassette transporter BtuCD (2007), Biophys. J., 92, 2727-2734.
[Weng 2008] Weng, J.; Ma, J.; Fan, K.; Wang, W. The conformational coupling and translocation mechanism of vitamin B12 ATP-binding cassette transporter BtuCD (2008), Biophys. J., 94, 612-621.
[Hvorup 2007] Hvorup, R.N.; Goetz, B.A.; Niederer, M.; Hollenstein, K.; Perozo, E.; Locher, K.P. Asymmetry in the structure of the ABC transporter-binding protein complex BtuCD-BtuF (2007), Science, 317, 1387-1390.
[Weng 2009] Weng, J.; Ma, J.; Fan, K.; Wang, W. Asymmetric conformational flexibility in the ATP-binding cassette transporter HI1470/1 (2009), Biophys. J., 96, 1918-1930.
[Goetz 2009] Goetz, B.A.; Perozo, E.; Locher, K.P. Distinct gate conformations of the ABC transporter BtuCD revealed by electron spin resonance spectroscopy and chemical cross-linking (2009), FEBS Lett., 583, 266-270.
[Lewinson 2010] Lewinson, O.; Lee, A.T.; Locher, K.P.; Rees, D.C. A distinct mechanism for the ABC transporter BtuCD-BtuF revealed by the dynamics of complex formation (2010), Nat. Struct. Mol. Biol., 17, 332-338.
[Kandt 2010] Kandt, C.; Tieleman, D.P. Holo-BtuF stabilizes the open conformation of the vitamin B12 ABC transporter BtuCD (2010), Proteins, 78, 738-753.
[Sun 2010] Sun, T.; Liu, M.; Chen, W.; Wang, C. Molecular dynamics simulation of the transmembrane subunit of BtuCD in the lipid bilayer (2010), Sci. China C Life Sci., 53, 620-630.
[Korkhov 2012a] Korkhov, V.M.; Mireku, S.A.; Hvorup, R.N.; Locher, K.P. Asymmetric states of vitamin B12 transporter BtuCD are not discriminated by its cognate substrate binding protein BtuF (2012), FEBS Lett., 586, 972-976.
[Joseph 2011] Joseph, B.; Jeschke, G.; Goetz, B.A.; Locher, K.P.; Bordignon, E. Transmembrane gate movements in the type II ATP-binding cassette (ABC) importer BtuCD-F during nucleotide cycle (2011), J. Biol. Chem., 286, 41008-41017.
[Weng 2012] Weng, J.; Fan, K.; Wang, W. The conformational transition pathways of ATP-binding cassette transporter BtuCD revealed by targeted molecular dynamics simulation (2012), PLoS ONE, 7, e305465.
[Su 2015] Su, J.G.; Zhang, X.; Zhao, S.X.; Li, X.Y.; Hou, Y.X.; Wu, Y.D.; Zhu, J.Z.; An, H.L. Conformational motions and functionally key residues for vitamin B12 transporter BtuCD-BtuF revealed by elastic network model with a function-related internal coordinate (2015), Int. J. Mol. Sci., 16, 17933-17951.
[Joseph 2014] Joseph, B.; Korkhov, V.M.; Yulikov, M.; Jeschke, G.; Bordignon, E. Conformational cycle of the vitamin B12 ABC importer in liposomes detected by double electron-electron resonance (DEER) (2014), J. Biol. Chem., 289, 3176-3185.
[Korkhov 2014] Korkhov, V.M.; Mireku, S.A.; Veprintsev, D.B.; Locher, K.P. Structure of AMP-PNP-bound BtuCD and mechanism of ATP-powered vitamin B12 transport by BtuCD-F (2014), Nat. Struct. Mol. Biol., 21, 1097-1099.
[Korkhov 2012b] Korkhov, V.M.; Mireku, S.A.; Locher, K.P. Structure of AMP-PNP-bound vitamin B12 transporter BtuCD-F (2012), Nature, 490, 367-372.
[Gopinath 2013] Gopinath, K.; Venclovas, A.; Ioerger, T.; Sacchettini, J.; McKinney, J.; Mizrahi, V.; Warner, D. A vitamin B12 transporter in Mycobacterium tuberculosis (2013), Open Biology, 3, 120175.
[Okamoto 2018] Okamoto, T.; Kawaguchi, K.; Watanabe, S.; Agustina, R.; Ikejima, T.; Ikeda, K.; Nakano, M.; Morita, M.; Imanaka, T. Characterization of human ATP-binding cassette protein subfamily D reconstituted into proteoliposomes (2018), Biochem. Biophys. Res. Commun., 496, 1122-1127 .
[Agarwal 2019] Agarwal, S.; Dey, S.; Ghosh, B.; Biswas, M.; Dasgupta, J. Mechanistic basis of vitamin B12 and cobinamide salvaging by the Vibrio species (2019), Biochim. Biophys. Acta, 1867, 140-151 .
[Priess 2016] Priess, M.; Schaefer, L.V. Release of entropic spring reveals conformational coupling mechanism in the ABC transporter BtuCD-F (2016), Biophys. J., 110, 2407-2418 .
[Santos 2018] Santos, J.A.; Rempel, S.; Mous, S.T.; Pereira, C.T.; Ter Beek, J.; de Gier, J.W.; Guskov, A.; Slotboom, D.J. Functional and structural characterization of an ECF-type ABC transporter for vitamin B12 (2018), eLife, 7, e35828 .
[Schmitt 2018] Schmitt, L. Vitamin B12 import is all about timing (2018), Nat. Chem. Biol., 14, 640-641 .
[Rempel 2018] Rempel, S.; Colucci, E.; de Gier, J.W.; Guskov, A.; Slotboom, D.J. Cysteine-mediated decyanation of vitamin B12 by the predicted membrane transporter BtuM (2018), Nat. Commun., 9, 3038 .
[Pan 2016] Pan, C.; Weng, J.; Wang, W. ATP hydrolysis induced conformational changes in the vitamin B12 transporter BtuCD revealed by MD simulations (2016), PLoS ONE, 11, e0166980 .
[Kawaguchi 2016] Kawaguchi, K.; Okamoto, T.; Morita, M.; Imanaka, T. Translocation of the ABC transporter ABCD4 from the endoplasmic reticulum to lysosomes requires the escort protein LMBD1 (2016), Sci. Rep., 6, 30183 .
[Mireku 2017a] Mireku, S.A.; Sauer, M.M.; Glockshuber, R.; Locher, K.P. Structural basis of nanobody-mediated blocking of BtuF, the cognate substrate-binding protein of the Escherichia coli vitamin B12 transporter BtuCD (2017), Sci. Rep., 7, 14296 .
[Mireku 2017b] Mireku, S.A.; Ruetz, M.; Zhou, T.; Korkhov, V.M.; Kraeutler, B.; Locher, K.P. Conformational change of a tryptophan residue in BtuF facilitates binding and transport of cobinamide by the vitamin B12 transporter BtuCD-F (2017), Sci. Rep., 7, 41575 .
[Zhou 2021] Zhou, L.; Wang, D.; Iftikhar, M.; Lu, Y.; Zhou, M. Conformational changes and binding property of the periplasmic binding protein BtuF during vitamin B12 transport revealed by collision-induced unfolding, hydrogen-deuterium exchange mass spectrometry and molecular dynamic simulation (2021), Int. J. Biol. Macromol., 187, 350-360.